EC 1.11.1.25: glutaredoxin-dependent peroxiredoxin

Class: Oxidoreductases (EC 1.-.-.-) > Acting on a peroxide as acceptor (EC 1.11.-.-) > Peroxidases (EC 1.11.1.-)
Reaction catalysed:
- [glutaredoxin]-dithiol + a hydroperoxide = [glutaredoxin]-disulfide + an alcohol + H2O
Rhea reactions: [glutaredoxin]-dithiol + a hydroperoxide = [glutaredoxin]-disulfide + an alcohol + H2O (RHEA:62624)
Comments:
- Peroxiredoxins (Prxs) are a ubiquitous family of antioxidant proteins.
- They can be divided into three classes: typical 2-Cys, atypical 2-Cys and 1-Cys peroxiredoxins .
- The peroxidase reaction comprises two steps centered around a redox-active cysteine called the peroxidatic cysteine.
- All three peroxiredoxin classes have the first step in common, in which the peroxidatic cysteine attacks the peroxide substrate and is oxidized to S-hydroxycysteine (a sulfenic acid).
- The second step of the peroxidase reaction, the regeneration of cysteine from S-hydroxycysteine, distinguishes the three peroxiredoxin classes.
- For typical 2-Cys Prxs, in the second step, the peroxidatic S-hydroxycysteine from one subunit is attacked by the 'resolving' cysteine located in the C-terminus of the second subunit, to form an intersubunit disulfide bond, which is then reduced by one of several cell-specific thiol-containing reductants completing the catalytic cycle.
- In the atypical 2-Cys Prxs, both the peroxidatic cysteine and its resolving cysteine are in the same polypeptide, so their reaction forms an intrachain disulfide bond.
- To recycle the disulfide, known atypical 2-Cys Prxs appear to use thioredoxin as an electron donor.
- The 1-Cys Prxs conserve only the peroxidatic cysteine, so its regeneration involves direct interaction with a reductant molecule.
- Glutaredoxin-dependent peroxiredoxins have been reported from bacteria, fungi, plants, and animals.
- These enzymes are often able to use an alternative reductant such as thioredoxin or glutathione.
- Formerly EC 1.11.1.15.

Swiss-Prot proteins (12 in 4 organisms):
- Arabidopsis thaliana (Mouse-ear cress): PRXIIA (Q7G959), PRXIIB (Q9XEX2), PRXIIC (Q9SRZ4), PRXIID (O22711), PRXIIE (Q949U7), PRXIIF (Q9M7T0)
- Oryza sativa subsp. japonica (Rice): PRXIIE-1 (Q69TY4), PRXIIE-2 (Q7F8S5), PRXIIC (Q9FR35), PRXIIF (Q9SDD6)
- Populus trichocarpa (Western balsam poplar) (Populus balsamifera subsp. trichocarpa): A9PCL4
- Saccharomyces cerevisiae (strain ATCC 204508 / S288c) (Baker's yeast): PRX1 (P34227)
